Pentose Phosphate Pathway in Shigella flexneri 2a str. 301
Subsystem of iSF_1195, a genome-scale metabolic model of Shigella flexneri 2a str. 301. It holds 12 reactions and 12 genes.

1. Glucose 6-phosphate dehydrogenase, EC 1.1.1.363, 1.1.1.49
   D-Glucose 6-phosphate + Nicotinamide adenine dinucleotide phosphate <=> 6-phospho-D-glucono-1,5-lactone + H+ + Nicotinamide adenine dinucleotide phosphate - reduced  (cytosol)
   Genes: zwf [SF1862]

2. 6-phosphogluconolactonase, EC 3.1.1.31
   6-phospho-D-glucono-1,5-lactone + H2O => 6-Phospho-D-gluconate + H+  (cytosol)
   Genes: ybhE [SF0888]

3. 6-phosphogluconate dehydratase, EC 4.2.1.12
   6-Phospho-D-gluconate => 2-Dehydro-3-deoxy-D-gluconate 6-phosphate + H2O  (cytosol)
   Genes: edd [SF1861]

4. 2-dehydro-3-deoxy-phosphogluconate aldolase, EC 4.1.2.14, 4.1.2.55
   2-Dehydro-3-deoxy-D-gluconate 6-phosphate => Glyceraldehyde 3-phosphate + Pyruvate  (cytosol)
   Genes: eda [SF1860]

5. Transaldolase, EC 2.2.1.2
   Glyceraldehyde 3-phosphate + Sedoheptulose 7-phosphate <=> D-Erythrose 4-phosphate + D-Fructose 6-phosphate  (cytosol)
   Genes: talA [SF2506] or talB [SF0009]

6. Sedoheptulose 1,7-bisphosphate D-glyceraldehyde-3-phosphate-lyase, EC 4.1.2.13
   Sedoheptulose 1,7-bisphosphate <=> Dihydroxyacetone phosphate + D-Erythrose 4-phosphate  (cytosol)
   Genes: fba [SF2910]

7. Transketolase, EC 2.2.1.1
   D-Erythrose 4-phosphate + D-Xylulose 5-phosphate <=> D-Fructose 6-phosphate + Glyceraldehyde 3-phosphate  (cytosol)
   Genes: tktB [SF2507]

8. Transketolase, EC 2.2.1.1
   Alpha-D-Ribose 5-phosphate + D-Xylulose 5-phosphate <=> Glyceraldehyde 3-phosphate + Sedoheptulose 7-phosphate  (cytosol)
   Genes: tktB [SF2507]

9. Phosphofructokinase (s7p), EC 2.7.1.11
   ATP + Sedoheptulose 7-phosphate => ADP + H+ + Sedoheptulose 1,7-bisphosphate  (cytosol)
   Genes: pfkA [SF3994]

10. Phosphogluconate dehydrogenase, EC 1.1.1.44, 1.1.1.351
   6-Phospho-D-gluconate + Nicotinamide adenine dinucleotide phosphate => CO2 + Nicotinamide adenine dinucleotide phosphate - reduced + D-Ribulose 5-phosphate  (cytosol)
   Genes: gnd [SF2091]

11. Ribulose 5-phosphate 3-epimerase, EC 5.1.3.1
   D-Ribulose 5-phosphate <=> D-Xylulose 5-phosphate  (cytosol)
   Genes: rpe [SF3404]

12. Ribose-5-phosphate isomerase, EC 5.3.1.6
   Alpha-D-Ribose 5-phosphate <=> D-Ribulose 5-phosphate  (cytosol)
   Genes: rpiA [SF2899]